Compound: 17alpha,21-Dihydroxy-5beta-pregnane-3,11,20-trione
KEGG compound C05469
Also called: 5beta-Pregnane-17alpha,21-diol-3,11,20-trione; 4,5beta-Dihydrocortisone

Properties:
  Formula: C21H30O5
  Exact mass: 362.2093
  Mol weight: 362.46

Reactions:
  17alpha,21-Dihydroxy-5beta-pregnane-3,11,20-trione + NADP+ <=> Cortisone + NADPH + H+ (R02893, EC 1.3.1.3)
  Tetrahydrocortisone + NAD+ <=> 17alpha,21-Dihydroxy-5beta-pregnane-3,11,20-trione + NADH + H+ (R04829, EC 1.1.1.50)
  Tetrahydrocortisone + NADP+ <=> 17alpha,21-Dihydroxy-5beta-pregnane-3,11,20-trione + NADPH + H+ (R04830, EC 1.1.1.50)

Pathways:
  Steroid hormone biosynthesis (map00140)
  Metabolic pathways (map01100)

Classification:
  Lipids > ST  Sterol lipids > ST02 Steroids > ST0203 C21 steroids (gluco/mineralocorticoids, progestogins) and derivatives

Cross-references:
  CAS: 68-54-2
  PubChem: 7829
  ChEBI: 18093
  LIPIDMAPS: LMST02030095
  J-GLOBAL: J789.264K
